# a disintegrin and metalloproteinase with thrombospondin motifs 5
KEGG ortholog K08620
Symbol: ADAMTS5
EC: 3.4.24.-

## Functional classification
* KEGG Orthology (KO) > Brite Hierarchies > Protein families: metabolism > Peptidases and inhibitors
* Peptidases and inhibitors > Metallo peptidases > Family M12: astacin/adamalysin family

## Genes in model organisms
* Homo sapiens (human): ADAMTS5
* Mus musculus (house mouse): Adamts5
* Rattus norvegicus (rat): Adamts5
* Danio rerio (zebrafish): adamts5

## References
* Jones GC and Riley GP. ADAMTS proteinases: a multi-domain, multi-functional family with roles in extracellular matrix turnover and arthritis. Arthritis Res Ther 7:160-9 (2005) doi:10.1186/ar1783
* Abbaszade I et al. Cloning and characterization of ADAMTS11, an aggrecanase from the ADAMTS family. J Biol Chem 274:23443-50 (1999) doi:10.1074/jbc.274.33.23443
